Pyridoxine kinase (pdxK, b2418, UniProt P40191); also called PN/PL/PM kinase, Pyridoxal kinase, Pyridoxamine kinase, Vitamin B6 kinase

Organism: Escherichia coli K-12 MG1655
EC: 2.7.1.35
General function: Involved in pyridoxal kinase activity
Specific function: Phosphorylates B6 vitamers; functions in a salvage pathway. Uses pyridoxal, pyridoxine, and pyridoxamine as substrates

Reactions
Pyridoxine + Adenosine triphosphate => Pyridoxine 5'-phosphate + Adenosine diphosphate + Hydrogen ion + ADP
Pyridoxal + Adenosine triphosphate => Pyridoxal 5'-phosphate + Adenosine diphosphate + ADP
Pyridoxamine + Adenosine triphosphate => Pyridoxamine 5'-phosphate + Adenosine diphosphate + ADP

Metabolites
4-Amino-2-methyl-5-phosphomethylpyrimidine; 4-Amino-5-hydroxymethyl-2-methylpyrimidine; Adenosine triphosphate; ADP; Hydrogen ion; Pyridoxal; Pyridoxal 5'-phosphate; Pyridoxamine; Pyridoxamine 5'-phosphate; Pyridoxine; Pyridoxine 5'-phosphate

Gene Ontology
Function: catalytic activity; kinase activity; pyridoxal kinase activity; transferase activity; transferase activity, transferring phosphorus-containing groups
Process: metabolic process; pyridoxine biosynthetic process; pyridoxine metabolic process; small molecule metabolic process; vitamin B6 metabolic process; vitamin metabolic process; water-soluble vitamin metabolic process

References
PMID 9278503, PMID 2457575, PMID 16738553, PMID 2960675, PMID 9205837, PMID 8764513